Organism: Ruthia magnifica subsp. Calyptogena magnifica

Sub-pathway: L-valine from pyruvate
Step 2 of 4: Ketol-acid reductoisomerase (NADP(+)), gene ilvC (Rmag_0447), UniProt A1AW99, EC 1.1.1.86
  (2R)-2,3-dihydroxy-3-methylbutanoate + NADP(+) = (2S)-2-acetolactate + NADPH + H(+) [RHEA:22068]
  (2R,3R)-2,3-dihydroxy-3-methylpentanoate + NADP(+) = (S)-2-ethyl-2-hydroxy-3-oxobutanoate + NADPH + H(+) [RHEA:13493]
  Cofactors: Mg(2+)
  Function: Involved in the biosynthesis of branched-chain amino acids (BCAA). Catalyzes an alkyl-migration followed by a ketol-acid reduction of (S)-2-acetolactate (S2AL) to yield (R)-2,3-dihydroxy-isovalerate. In the isomerase reaction, S2AL is rearranged via a Mg-dependent methyl migration to produce 3-hydroxy-3-methyl-2-ketobutyrate (HMKB). In the reductase reaction, this 2-ketoacid undergoes a metal-dependent reduction by NADPH to yield (R)-2,3-dihydroxy-isovalerate.
  Evidence for the pathway: by sequence model
Step 3 of 4: Dihydroxy-acid dehydratase, gene ilvD (Rmag_0529), UniProt A1AWH6, EC 4.2.1.9
  (2R)-2,3-dihydroxy-3-methylbutanoate => 3-methyl-2-oxobutanoate + H2O [RHEA:24809]
  (2R,3R)-2,3-dihydroxy-3-methylpentanoate => (S)-3-methyl-2-oxopentanoate + H2O [RHEA:27694]
  Cofactors: [2Fe-2S] cluster, Mg(2+)
  Function: Functions in the biosynthesis of branched-chain amino acids. Catalyzes the dehydration of (2R,3R)-2,3-dihydroxy-3-methylpentanoate (2,3-dihydroxy-3-methylvalerate) into 2-oxo-3-methylpentanoate (2-oxo-3-methylvalerate) and of (2R)-2,3-dihydroxy-3-methylbutanoate (2,3-dihydroxyisovalerate) into 2-oxo-3-methylbutanoate (2-oxoisovalerate), the penultimate precursor to L-isoleucine and L-valine, respectively.
  Evidence for the pathway: by sequence model

Pathway: L-valine biosynthesis (amino-acid biosynthesis) in Ruthia magnifica subsp. Calyptogena magnifica.
